Regulated entity: AKT1S1
Type: protein
Organism: Homo sapiens
Identifier: Q96B36
Protein name: Proline-rich AKT1 substrate 1

Curated causal relations that act on it:
14-3-3 (protein family: YWHAQ, YWHAB, SFN, YWHAG, YWHAE, YWHAZ, YWHAH) down-regulates AKT1S1 by binding; target in mTORC1.
  Evidence (PMID 20006481; Homo sapiens): Akt can phosphorylate pras40, a raptor binding protein that also acts as an inhibitor of torc1. Akt-mediated phosphorylation of pras40 again promotes 14-3-3 binding, in this case leading to relief from pras40-mediated inhibition.

AKT (protein family: AKT1, AKT2, AKT3) down-regulates the activity of AKT1S1 by phosphorylation at Thr246 (LPRPRLNtSDFQKLK).
  Evidence (PMID 12524439; Homo sapiens, HEK-293 cell): Treatment of these cells with 4-hydroxytamoxifen stimulated the phosphorylation of wt PRAS40 but not the mutant PRAS40 in which Thr-246 was mutated. These results demonstrate that activation of Akt alone is sufficient to induce phosphorylation of PRAS40

AKT1 (RAC-alpha serine/threonine-protein kinase) down-regulates the activity of AKT1S1 by phosphorylation at Thr246 (LPRPRLNtSDFQKLK).
  Evidence (PMID 12524439; Homo sapiens, HEK-293 cell): Treatment of these cells with 4-hydroxytamoxifen stimulated the phosphorylation of wt PRAS40 but not the mutant PRAS40 in which Thr-246 was mutated. These results demonstrate that activation of Akt alone is sufficient to induce phosphorylation of PRAS40

AKT2 (RAC-beta serine/threonine-protein kinase) down-regulates AKT1S1 by phosphorylation; target in mTORC1.
  Evidence (PMID 17277771; Homo sapiens): Furthermore, pras40 phosphorylation by akt and association with 14-3-3, a cytosolic anchor protein, are crucial for insulin to stimulate mtor. These findings identify pras40 as an important regulator of insulin sensitivity of the akt-mtor pathway and a potential target for the treatment of cancers, insulin resistance and hamartoma syndromes.
  Evidence (PMID 17386266; Homo sapiens): Insulin-stimulated phosphorylation of pras40 by akt/pkb suppresses its mtorc1 inhibitory activity.

AKT2 (RAC-beta serine/threonine-protein kinase) down-regulates the activity of AKT1S1 by phosphorylation at Thr246 (LPRPRLNtSDFQKLK).
  Evidence (PMID 12524439; Homo sapiens, HEK-293 cell): 1) PRAS40 was phosphorylated in vitro by purified Akt on the same site that was phosphorylated in insulin-treated cells; 2) activation of an inducible Akt was alone sufficient to stimulate the phosphorylation of PRAS40; and 3) cells lacking Akt1 and Akt2 exhibit a diminished ability to phosphorylate this protein

DYRK3 (Dual specificity tyrosine-phosphorylation-regulated kinase 3) down-regulates AKT1S1 by phosphorylation; target in mTORC1.
  Evidence (PMID 23415227; Homo sapiens): When dyrk3 is active, it allows stress granule dissolution, releasing mtorc1 for signaling and promoting its activity by directly phosphorylating the mtorc1 inhibitor pras40

DYRK3 (Dual specificity tyrosine-phosphorylation-regulated kinase 3) down-regulates the activity of AKT1S1 by phosphorylation at Thr246 (LPRPRLNtSDFQKLK).
  Evidence (PMID 23415227; Homo sapiens): Thus, DYRK3 directly phosphorylates PRAS40 at Thr246, a phosphorylation site responsible for regulation of PRAS40, resulting in decreased binding of PRAS40 to mTORC1, allowing activation of mTORC1 signaling in unstressed cells and reactivation of mTORC1 during stress recovery.Finally, we studied the dynamics of how DYRK3 couples SG partitioning with mTORC1 regulation.

MTOR (Serine/threonine-protein kinase mTOR) down-regulates the activity of AKT1S1 by phosphorylation at Ser183 (PTQQYAKsLPVSVPV), Ser221 (DLDRIAAsMRALVLR), Ser212 (EENGPPSsPDLDRIA); acting in mTORC1; target in mTORC1.
  Evidence (PMID 17517883; Homo sapiens, HEK-293 cell): The proline-rich Akt substrate of 40 kilodaltons (PRAS40) was identified as a raptor-binding protein that is phosphorylated directly by mammalian target of rapamycin (mTOR) complex 1 (mTORC1) but not mTORC2 in vitro, predominantly at PRAS40 (Ser(183)).PRAS40 binding to raptor was also abolished by mutation of the major mTORC1 phosphorylation site, Ser(183), to Asp.
  Evidence (PMID 18372248; in vitro): We propose that after mtorc1 kinase activation by upstream regulators, pras40 is phosphorylated directly by mtor, thus contributing to the relief of pras40-mediated substrate competitionwe also find that mutation of ser-221 to ala increases the inhibitory activity of pras40 toward mtorc1.
  Evidence (PMID 18372248; in vitro): In this study, we used two-dimensional phosphopeptide mapping in conjunction with mutational analysis to show that in addition to ser-183, mtorc1 also phosphorylates ser-212 and ser-221 in pras40 when assayed in vitro.
  Evidence (PMID 18372248; in vitro): Pras40 functions as a negative regulator when bound to mtorc1, and it dissociates from mtorc1 in response to insulin. Pras40 has been demonstrated to be a substrate of mtorc1, and one phosphorylation site, ser-183, has been identified.